prenylated FMNH2 biosynthesis

Organism: Escherichia coli K-12 MG1655
Source: EcoCyc 27.1

Steps:
1. dimethylallyl diphosphate + H2O => dimethylallyl phosphate + phosphate + H+ (EC 3.6.1.76; RXN0-7309)
   enzyme: dimethylallyl diphosphate pyrophosphatase, encoded by nudF (b3034); Km dimethylallyl diphosphate 500 µM; evidence: experimental, PMID 29551348
   enzyme: dimethylallyl diphosphate pyrophosphatase, encoded by nudJ (b1134); Km dimethylallyl diphosphate 850 µM; evidence: experimental, PMID 29551348
2. prenol + ATP => dimethylallyl phosphate + ADP + H+ (EC 2.7.1.32; RXN0-7298)
   enzyme: isopentenol kinase, encoded by thiM (b2104); cofactors: Mg2+; Km prenol 14000 µM; evidence: experimental, PMID 29551348
3. FMNH2 + dimethylallyl phosphate => prenylated FMNH2 + phosphate (EC 2.5.1.129; RXN-16937)
   enzyme: flavin prenyltransferase, encoded by ubiX (b2311); evidence: computational, experimental, PMID 26083743, 26083754, 25647642
   follows step 1

Genes (4): nudF, nudJ, thiM, ubiX

Identifier: PWY0-1597
Pathway class: Flavin Biosynthesis
Evidence: experimental
References: PMID 29551348

Summary:
Prenylated FMNH2 is a riboflavin-derived cofactor that was discovered in 2015 [PMID 26083748]. Its discovery provided an answer to the long-standing question of how the UbiD family of enzymes catalyzes the reversible decarboxylation reactions that are involved in processes such as ubiquinone biosynthesis.

Review: [PMID 28754323]
